The Sigma-Conotoxin (Sigma-Conotoxin) Family (TC 8.B.34)
========================================================

Transporter Classification Database family. Class 8: Accessory Factors Involved in Transport; subclass 8.B: Ribosomally synthesized protein/peptide toxins/agonists that target channels and carriers. Superfamily: Conotoxin Superfamily.

The Sigma-Conotoxin (Sigma-Conotoxin) Family Sigma-conotoxins bind and inhibit serotonin-gated ion channels. These peptides selectively and reversibly inhibit 5-hydroxytryptamine 3 receptors (HTR3A) through competitive antagonism (IC50=53-86.8 nM) (England et al. 1998).